Caption: Model of integrative signaling under hypoxia involving the ACBP1-RAP2.12 hub. (a) Under non-stress conditions, cytosolic RAP2.12 protein is constantly destabilized by the oxygen-dependent branch of the N-end rule pathway (NERP). RAP2.12 protein which is sequestered at the plasma membrane by binding to ACBP1 can escape degradation. (b) A low oxygen concentration not affecting the cellular energy status inhibits NERP activity and results in stabilization of cytoplasmic RAP2.12 protein. However, dissociation of ACBP1-bound RAP2.12 protein is prevented. Therefore, only partial activation of hypoxic transcripts is achieved. Of note, a low oxygen concentration does not necessarily lead to a low energy status as long as the flux of oxygen into the cell meets up with mitochondrial demands. In contrast, oxygen shortage, i.e., insufficient oxygen supply, will lead in either case to low energy. (c) A low energy status, e.g., caused by reduced mitochondrial ATP synthesis or high cellular metabolic activity, modifies cellular acyl-CoA levels leading to a shift in C18:1-CoA/C16:0-CoA ratios. C18:1-CoA (shown as yellow circle) binds as ligand to ACBP1 promoting the release of RAP2.12. Due to the still active NERP, only a fraction of RAP2.12 protein reaches the nucleus to activate hypoxic genes. (d) Under a low oxygen concentration that results in an energy crisis, RAP2.12 is released from ACBP1 and gets stabilized upon NERP inhibition, leading to full activation of hypoxic gene expression. Kinases activated upon (mitochondrial) ROS, calcium or ATP signals potentially phosphorylate ACBP1 thereby further affecting its affinity towards RAP2.12.
Paper: The ACBP1-RAP2.12 signalling hub: A new perspective on integrative signalling during hypoxia in plants. Romy R. Schmidt, et al. Plant Signal Behav. 2019;14(10):e1651184. PMC6768276, Figure 1
Pathway figure: Integrative signaling under hypoxia involving the ACBP1-RAP2.12 hub
